RHEA:76143: picrinine + S-adenosyl-L-methionine = ervincine + S-adenosyl-L-homocysteine + H(+)

Left side:
- picrinine: CHEBI:70505; formula C20H22N2O3, charge 0; SMILES C/C=C1/CN2[C@@H]3C[C@@]45c6ccccc6N[C@]4(O3)[C@@H]2C[C@@H]1[C@H]5C(=O)OC
- S-adenosyl-L-methionine [S-adenosyl-L-methionine zwitterion]: CHEBI:59789; formula C15H23N6O5S, charge 1; SMILES C[S+](CC[C@H]([NH3+])C(=O)[O-])C[C@H]1O[C@@H](n2cnc3c(N)ncnc32)[C@H](O)[C@@H]1O
Right side:
- ervincine: CHEBI:194555; formula C21H24N2O3, charge 0; SMILES C/C=C1/CN2[C@@H]3C[C@@]45c6ccccc6N(C)[C@]4(O3)[C@@H]2C[C@@H]1[C@H]5C(=O)OC
- S-adenosyl-L-homocysteine [S-adenosyl-L-homocysteine zwitterion]: CHEBI:57856; formula C14H20N6O5S, charge 0; SMILES Nc1ncnc2c1ncn2[C@@H]1O[C@H](CSCC[C@H]([NH3+])C(=O)[O-])[C@@H](O)[C@H]1O
- H(+) [hydron]: CHEBI:15378; formula H, charge 1; SMILES [H+]
Reaction SMILES (left to right): [H][C@]12C[C@]3([H])N(C/C1=C/C)[C@]1([H])C[C@]4(C5=C(C=CC=C5)N[C@@]43O1)[C@@H]2C(=O)OC.C[S+](CC[C@H]([NH3+])C(=O)[O-])C[C@H]1O[C@@H](N2C=NC3=C2N=CN=C3N)[C@H](O)[C@@H]1O>>[H][C@]12C[C@]3([H])N(C/C1=C/C)[C@]1([H])C[C@]4(C5=C(C=CC=C5)N(C)[C@@]43O1)[C@@H]2C(=O)OC.NC1=NC=NC2=C1N=CN2[C@@H]1O[C@H](CSCC[C@H]([NH3+])C(=O)[O-])[C@@H](O)[C@H]1O.[H+]
Status: approved, chemically balanced.

Enzymes curated in Swiss-Prot (5 proteins, 3 organisms):
- Catharanthus roseus (Madagascar periwinkle) (Vinca rosea): TMT2, Picrinine-N-methytransferase TMT2 (A0A8X8M4T9; physiological direction left-to-right; experimental; PMID:35166361); TMT3, Gamma-tocopherol methyltransferase, chloroplastic (A0A8X8M4W6; physiological direction left-to-right; by similarity); TMT4, Picrinine-N-methytransferase TMT4 (A0A8X8M501; physiological direction left-to-right; experimental; PMID:35166361)
- Rauvolfia serpentina (Serpentine wood) (Ophioxylon serpentinum): PiNMT, Picrinine-N-methytransferase (A0A075D5I4; physiological direction left-to-right; experimental; PMID:26848097)
- Vinca minor (Common periwinkle): PiNMT, Picrinine-N-methytransferase (A0A075D657; physiological direction left-to-right; experimental; PMID:26848097)

Literature: PMID:26848097, PMID:35166361
